Gut microbiota–advanced glycation end products (AGEs)–receptor for advanced glycation end products (RAGE) axis and its systemic consequences
Protein glycoxidation in neuropsychiatric disorders—from basic research to clinical practice. Wiktor Orlof, et al. Redox Biol. 2026 Jul;94(NA). PMC13181251, F1

Gut microbiota–advanced glycation end products (AGEs)–receptor for advanced glycation end products (RAGE) axis and its systemic consequences. Dietary AGEs enter the gut lumen and interact with the intestinal microbiota. Alterations in microbiota composition—particularly a shift from eubiosis to dysbiosis—influence the microbial metabolism of dietary AGEs. Dysbiosis is often characterised by reduced abundance of butyrate-producing bacteria and overgrowth of Gram-negative taxa. This leads to decreased production of short-chain fatty acids (SCFAs), especially butyrate, and increased levels of lipopolysaccharide (LPS). At the intestinal barrier, reduced SCFA availability and elevated LPS levels disrupt epithelial integrity and cause tight junction dysfunction. Increased intestinal permeability allows the translocation of LPS and AGEs into the systemic circulation. In blood and peripheral tissues, LPS stimulates RAGE expression and activates nuclear factor kappa B (NF-κB) signalling pathways. These processes increase the production of reactive oxygen species (ROS) and pro-inflammatory cytokines. Circulating AGEs can interact with RAGE at the brain level and the blood–brain barrier (BBB), promoting oxidative stress and inflammatory responses within the neurovascular unit. This contributes to endothelial dysfunction and increased BBB vulnerability. High dietary AGEs, dysbiosis, impaired intestinal barrier, systemic inflammation, and RAGE activation form a self-reinforcing AGE–dysbiosis–inflammation cycle. This cycle amplifies oxidative stress and inflammatory signalling and can contribute to the pathophysiology of neuropsychiatric disorders
